Protein: ACP1 (acid phosphatase 1)
Species: Homo sapiens
Database: PhosphoSitePlus regulatory sites
Protein type: Cofactor and Vitamin Metabolism - riboflavin; EC 3.1.3.2; EC 3.1.3.48; Motility/polarity/chemotaxis; PHOSPHATASE; Phosphatase (non-protein); Protein phosphatase, tyrosine (non-receptor)
UniProt: P24666

Modified sites with a known effect (2):
- Y132 phosphorylation: QLIIEDPyYGNDSDF | domain LMWPc | function: phosphorylation; enzymatic activity, induced | process: cell motility, altered; cell adhesion, altered; transcription, altered | note: regulates phosphorylation of p190Rho-GAP; dephosphorylation of RhoGAP, regulates ERK activation | PMID 10671492; 10980198; 9038134
- Y133 phosphorylation: LIIEDPYyGNDSDFE | domain LMWPc | function: molecular association, regulation; phosphorylation; enzymatic activity, induced | process: cell motility, altered; cell adhesion, altered; cell growth, altered | protein binding: GRB2 (induced) | PMID 10671492; 10980198; 16890200; 9038134
